Relations of Homo sapiens PIWIL2-DT in Comparative Toxicogenomics Database, through Pathway Commons
This database curates links between chemicals and genes. Its gene-to-gene pairs are inferred by rule, often only because both genes are linked to the same chemical, so the cited papers may not show a direct effect.

PIWIL2-DT controls expression of PIWIL2 [PMID 33656867].
PIWIL2-DT is affected by aristolochic acid A [PMID 33212167]; hydroxyl [PMID 33656867].